Subunit: PTPN2
Organism: Homo sapiens

Complexes listed under this subunit:
PTPN2 x2 [PDB; PDB:8u0h, PDB:7f5o, PDB:7f5n, PDB:6zz4]